ModE regulon
Photorhabdus luminescens subsp. laumondii TTO1, RegPrecise 3

Biological process: Molybdopterin biosynthesis; Molybdenum homeostasis
Effector: Molybdate
Regulator family: ModE
Regulator locus tag: plu1474
Regulog: ModE - Enterobacteriales
Regulator type: Transcription factor
Regulation mode: repressor (activator)
Size: 4 genes in 1 operons
Method: comparative genomics reconstruction; positions are relative to the first gene's start codon

Regulated operons:
Operon moaA-moaC-moaD-moaE
  Site: AGGTATATATTCAATTATATAACG at -234 (score 6.2)
  moaA (plu1499): Molybdenum cofactor biosynthesis protein MoaA
  moaC (plu1500): Molybdenum cofactor biosynthesis protein MoaC
  moaD (plu1501): Molybdenum cofactor biosynthesis protein MoaD
  moaE (plu1502): Molybdenum cofactor biosynthesis protein MoaE
